Pathway: tRNA modification
Organism: Acinetobacter baumannii (strain AYE)

Class: tRNA modification

Member: tRNA-cytidine(32) 2-sulfurtransferase, gene ttcA (ABAYE0832), UniProt B0VDQ2, EC 2.8.1.-
  cytidine(32) in tRNA + S-sulfanyl-L-cysteinyl-[cysteine desulfurase] + AH2 + ATP => 2-thiocytidine(32) in tRNA + L-cysteinyl-[cysteine desulfurase] + A + AMP + diphosphate + H(+) [RHEA:57048]
  Cofactors: Mg(2+), [4Fe-4S] cluster
  Location: Cytoplasm
  Evidence for the pathway: by sequence model
